RTKN (rhotekin)
Signalling relations curated in SPIKE. Organism: Homo sapiens.

- Upstream: MIR145 inhibits (-) RTKN. Luciferase activity assay [Wang 2009, PMID 19360360]
- Interacts with: RHOA (IP) [PMID 10648558, 16189514, 18256687]; RAC1 [PMID 18256687]; RHOC (IP) [PMID 16189514]